CellML model, repository ModelEngineering/ExplorerSB: becker_2010

Publication: PMID 20488988

Component x_1
  values: x_1 = 516 picomolar
  d(x_1)/dtime = k_t * B_max - k_t * x_1 - k_on * x_1 * x_2 + k_off * x_3 + k_ex * x_4
Component x_2
  values: x_2 = 2030.19 picomolar
  d(x_2)/dtime = (-k_on) * x_1 * x_2 + k_off * x_3 + k_ex * x_4
Component x_3
  values: x_3 = 0 picomolar
  d(x_3)/dtime = k_on * x_1 * x_2 - k_off * x_3 - k_e * x_3
Component x_4
  values: x_4 = 0 picomolar
  d(x_4)/dtime = k_e * x_3 - k_ex * x_4 - k_di * x_4 - k_de * x_4
Component x_5
  values: x_5 = 0 picomolar
  d(x_5)/dtime = k_di * x_4
Component x_6
  values: x_6 = 0 picomolar
  d(x_6)/dtime = k_de * x_4
Component model_parameters
  values: k_t = 0.03294 per minute, k_on = 0.00010496 per picomolar per minute, k_off = 0.01721 per minute, k_e = 0.07483 per minute, k_ex = 0.00994 per minute, k_di = 0.003179 per minute, k_de = 0.0164 per minute, B_max = 129 picomolar